Reaction: N,N-Dimethyl-4-nitrosoaniline + 2-Phenylpropanol <-> 2-Phenylpropionaldehyde + 4-(Hydroxylamino)-N,N-dimethylaniline (SABIO-RK)

Rhodococcus erythropolis: NDMA-dependent alcohol dehydrogenase (EC 1.1.99.36), P81747. Source: Nicotinoprotein (NADH-containing) alcohol dehydrogenase from Rhodococcus erythropolis DSM 1069: an efficient catalyst for coenzyme-independent oxidation of a broad spectrum of alcohols and the interconversion of alcohols and aldehydes (PMID 10784035).
  N,N-Dimethyl-4-nitrosoaniline + 2-Phenylpropanol => 2-Phenylpropionaldehyde + 4-(Hydroxylamino)-N,N-dimethylaniline; rate law Allosteric feedback inhibition; pH 7, 20 °C; concentration(2-Phenylpropanol) 1e-06 to 0.2 M, Vmax/Km(2-Phenylpropanol) 550 s^-1 g^-1, Vmax 3e-05 mol s^-1 g^-1, Ki(2-Phenylpropanol) 0.0026 M, Km(2-Phenylpropanol) 5.6e-05 M, concentration(N,N-Dimethyl-4-nitrosoaniline) 2.8e-05 M